Pip: innate immunity interactions
Curated in InnateDB. Organism: Mus musculus.

- Pip interacts with Sfpi1 (physical association). electrophoretic mobility shift assay, pre-B-lymphocyte cell line, PMID 11133986